CMP-3-deoxy-D-manno-octulosonate biosynthesis in Parabacteroides distasonis (strain ATCC 8503 / DSM 20701 / CIP 104284 / JCM 5825 / NCTC 11152)

Class: Nucleotide-sugar biosynthesis

Sub-pathway: CMP-3-deoxy-D-manno-octulosonate from 3-deoxy-D-manno-octulosonate and CTP
Step 1 of 1: 3-deoxy-manno-octulosonate cytidylyltransferase, gene kdsB (BDI_0522), UniProt A6L9D4, EC 2.7.7.38
  3-deoxy-alpha-D-manno-oct-2-ulosonate + CTP = CMP-3-deoxy-beta-D-manno-octulosonate + diphosphate [RHEA:23448]
  Location: Cytoplasm
  Function: Activates KDO (a required 8-carbon sugar) for incorporation into bacterial lipopolysaccharide in Gram-negative bacteria.
  Evidence for the pathway: by sequence model
